A KEGG ortholog group

Name of this ortholog: cystatin-10
KEGG ortholog K24380
Symbol: CST10
